Relations of Homo sapiens NAV2 in Comparative Toxicogenomics Database, through Pathway Commons
Gene-to-gene relations here were derived automatically, often by joining two papers through a shared chemical. They need not mean that one gene acts on the other.

NAV2 has its expression controlled by EGF [PMID 24758408]; ESR2 [PMID 19059307]; INS [PMID 28628672]; NOG [PMID 27188386].
NAV2 has its state changed by AQP7 [PMID 11972053, 32406909]; AQP9 [PMID 11972053, 19341753, 32406909]; AS3MT [PMID 28537708, 32406909]; CTSL [PMID 23968587, 32406909]; GSTO1 [PMID 16930657, 32406909]; PNP [PMID 12928150, 19248796, 32406909]; SLCO1B1 [PMID 16479312, 32406909].
NAV2 is affected by 17beta-estradiol [PMID 19619570, 20404318, 24758408, 31614463]; 2,3,7,8-tetrachlorodibenzodioxine [PMID 19619570, 20106945, 21632981, 22298810, 22574217, 32109520]; 3-isobutyl-1-methyl-7H-xanthine [PMID 28628672]; Arsenic [PMID 25304211]; CGP 52608 [PMID 28238834]; Delta(9)-tetrahydrocannabinol [PMID 29691375]; FR900359 [PMID 37730182]; N(alpha)-methyl-L-tryptophan [PMID 31054353]; PhIP [PMID 20816883]; S-(1,2-dichlorovinyl)-L-cysteine [PMID 33725128, 35811015]; Selenium [PMID 19244175]; acrolein [PMID 32845096]; actinomycin D [PMID 16688769]; aflatoxin B1 [PMID 27153756, 30157460]; all-trans-retinoic acid [PMID 16688769, 17431108, 23724009, 23830798]; arsenite(3-) [PMID 32406909]; benzo[a]pyrene [PMID 20064835, 20106945, 22316170, 27901495, 30157460]; benzo[a]pyrene diol epoxide I [PMID 19150397, 20382639]; benzo[e]pyrene [PMID 30157460]; beta-naphthoflavone [PMID 19737606]; bisphenol A [PMID 28628672, 31601247]; bisphenol F [PMID 28628672]; caffeine [PMID 35688186]; cisplatin [PMID 19561079, 27392435]; cobalt dichloride [PMID 19376846, 24386269].
NAV2 is affected by copper(II) sulfate [PMID 19549813]; coumarin [PMID 35688186]; crocidolite asbestos [PMID 18687144, 25351596]; cyclosporin A [PMID 20106945, 25562108, 27989131]; cytarabine [PMID 21198554]; dexamethasone [PMID 28628672]; dicrotophos [PMID 28302478]; dimethylarsinous acid [PMID 23487506]; dorsomorphin [PMID 27188386]; ethanol [PMID 29432896]; glycidyl methacrylate [PMID 36641056]; hydrogen peroxide [PMID 20044591]; indometacin [PMID 28628672]; isobutanol [PMID 29432896]; leflunomide [PMID 28988120]; lipopolysaccharide [PMID 35811015]; methapyrilene [PMID 30157460]; methylarsonous acid [PMID 23487506]; methylmercury chloride [PMID 23179753]; nickel atom [PMID 25583101]; nickel dichloride [PMID 17312168]; ozone [PMID 32845096]; paracetamol [PMID 21420995, 29067470, 33387578]; perfluorononanoic acid [PMID 32588087]; phenylmercury acetate [PMID 26272509, 27188386].
NAV2 is affected by quercetin [PMID 21632981, 35688186]; raloxifene hydrochloride [PMID 19059307]; silicon dioxide [PMID 25351596, 25895662]; sodium arsenite [PMID 34032870]; tamoxifen [PMID 19059307]; temozolomide [PMID 31758290]; trichostatin A [PMID 24935251]; valproic acid [PMID 23179753, 25979313, 26272509, 27188386, 29154799]; vorinostat [PMID 27188386]; zoledronic acid [PMID 24714768].
NAV2 is in a complex with G3BP1; RORA.